IL19: innate immunity interactions
Curated in InnateDB. Organism: Homo sapiens.

IL20RB interacts with IL19 (physical association). molecular sieving, PMID 14580208
RUNX1T1 interacts with IL19 (physical association). pull down, epithelial cell, kidney cell line, PMID 16631120
STAT6 interacts with IL19 (physical association; IL19 dna). chromatin immunoprecipitation assay, epithelial cell, bronchial epithelial cell line, PMID 18539194